Reaction: 2 PMF (MNXM01) [side 1] + dequalinium (MNXM155165) [side 2] = 2 PMF (MNXM01) [side 2] + dequalinium (MNXM155165) [side 1]
Mass and charge balanced. Transport between compartments.
Compounds:
- PMF (MNXM01; mnx:PMF), H, charge 1, SMILES [H+]
- dequalinium (MNXM155165; chebi:41872), C30H40N4, charge 2, SMILES CC1=[N+](CCCCCCCCCC[N+]2=C(C)C=C(N)C3=C2C=CC=C3)C2=C(C=CC=C2)C(N)=C1

The same reaction in each source database:
- MetaCyc: dequalinium [inside] + 2 H+ [outside] <=> dequalinium [outside] + 2 H+ [inside]
- ModelSEED: 2 H+ [outside] + DEQ [inside] = 2 H+ [inside] + DEQ [outside]

Names: dequalinium:proton antiport

Source identifiers: MetaCyc TRANS-RXN-337, ModelSEED rxn47281
MetaNetX MNXR187366
